H1-1 (Homo sapiens): relations recorded in PhosphoSitePlus

H1-1 has its phosphorylation controlled by CDK2 [PMID 19194518, 20551309]; CDK9 [PMID 20551309, 21406692, 24719451].